A biosynthetic gene cluster
Organism: Vibrio campbellii ATCC BAA-1116 (NCBI taxon 1224742)
Biosynthetic class: NRPS, Type I
Locus: CP000789.1, positions 1392460-1420816
Annotation: completeness unknown, quality questionable.

Genes, in cluster order
VIBHAR_01379 (ABU70356.1; 536 aa, + strand): hypothetical protein. predicted role: biosynthetic, additional; domain order AMP-binding
VIBHAR_01380 (ABU70357.1; 382 aa, + strand): hypothetical protein
VIBHAR_01381 (ABU70358.1; 341 aa, + strand): hypothetical protein. predicted role: other
VIBHAR_01382 (ABU70359.1; 341 aa, + strand): hypothetical protein. predicted role: other
VIBHAR_01383 (ABU70360.1; 87 aa, - strand): hypothetical protein
VIBHAR_01384 (ABU70361.1; 270 aa, - strand): hypothetical protein. predicted role: other
VIBHAR_01386 (ABU70363.1; 220 aa, - strand): hypothetical protein
VIBHAR_01385 (ABU70362.1; 54 aa, + strand): hypothetical protein
VIBHAR_01387 (ABU70364.1; 93 aa, + strand): hypothetical protein
VIBHAR_01388 (ABU70365.1; 323 aa, + strand): hypothetical protein
VIBHAR_01389 (ABU70366.1; 306 aa, + strand): hypothetical protein. predicted role: regulatory
VIBHAR_01390 (ABU70367.1; 399 aa, + strand): hypothetical protein
VIBHAR_01391 (ABU70368.1; 286 aa, - strand): hypothetical protein
VIBHAR_01393 (ABU70369.1; 535 aa, + strand): hypothetical protein
VIBHAR_01394 (ABU70370.1; 142 aa, + strand): hypothetical protein
VIBHAR_01395 (ABU70371.1; 240 aa, + strand): hypothetical protein
VIBHAR_01396 (ABU70372.1; 273 aa, - strand): hypothetical protein. predicted role: biosynthetic; domain order PKS_KR
VIBHAR_01397 (ABU70373.1; 385 aa, + strand): hypothetical protein
VIBHAR_01398 (ABU70374.1; 406 aa, + strand): hypothetical protein. predicted role: biosynthetic; domains EntC
VIBHAR_01399 (ABU70375.1; 539 aa, + strand): hypothetical protein. predicted role: biosynthetic, additional; domain order AMP-binding
VIBHAR_01400 (ABU70376.1; 296 aa, + strand): hypothetical protein. predicted role: biosynthetic, additional; domain order PP-binding
VIBHAR_01401 (ABU70377.1; 1317 aa, + strand): hypothetical protein. predicted role: biosynthetic; domain order Condensation_Starter - AMP-binding - PCP - Thioesterase
VIBHAR_01402 (ABU70378.1; 313 aa, + strand): hypothetical protein
VIBHAR_01403 (ABU70379.1; 246 aa, - strand): hypothetical protein. predicted role: biosynthetic, additional; domain order ACPS

Assembly line
Modules named Unk have no recorded position, so they may be out of order or listed twice.
Module Unk01 on VIBHAR_01399 (NRPS type1): adenylation selecting 2,3-dihydroxybenzoic acid [Sequence-based prediction; Structure-based inference; Heterologous expression]
Module Unk02 on VIBHAR_01401 (NRPS type1): adenylation selecting serine [Sequence-based prediction; Structure-based inference; Heterologous expression]

References: PMID 29954861, doi:10.1021/ja5019942

This cluster makes Amphi-enterobactin 1, amphi-enterobactin 2, amphi-enterobactin 3, amphi-enterobactin 4 (MIBiG BGC0001890).

Compounds
Amphi-enterobactin 1: also called Amphi-enterobactin C12-OH; C45H54N4O19, 954.3382 Da; class Lactone; moieties serine, 3-hydroxylauric acid, 2,3-dihydroxybenzoic acid; SMILES CCCCCCCCCC(O)CC(=O)NC1COC(=O)C(COC(=O)C(COC(=O)C(COC1=O)NC(=O)C1=CC=CC(O)=C1O)NC(=O)C1=CC=CC(O)=C1O)NC(=O)C1=CC=CC(O)=C1O; structure evidence: NMR [doi:10.1021/ja5019942]; Mass spectrometry [doi:10.1021/ja5019942]; MS/MS [PMID 29954861, doi:10.1021/ja5019942]; database ids npatlas:NPA029837
amphi-enterobactin 2: C43H50N4O18, 910.3120 Da; class Lactone; moieties serine, decanoic acid, 2,3-dihydroxybenzoic acid; SMILES CCCCCCCCCC(=O)NC1COC(=O)C(COC(=O)C(COC(=O)C(COC1=O)NC(=O)C1=CC=CC(O)=C1O)NC(=O)C1=CC=CC(O)=C1O)NC(=O)C1=CC=CC(O)=C1O; structure evidence: MS/MS [PMID 29954861]
amphi-enterobactin 3: C47H58N4O18, 966.3746 Da; class Lactone; moieties serine, myristic acid, 2,3-dihydroxybenzoic acid; SMILES CCCCCCCCCCCCCC(=O)NC1COC(=O)C(COC(=O)C(COC(=O)C(COC1=O)NC(=O)C1=CC=CC(O)=C1O)NC(=O)C1=CC=CC(O)=C1O)NC(=O)C1=CC=CC(O)=C1O; structure evidence: MS/MS [PMID 29954861]
amphi-enterobactin 4: C45H54N4O18, 938.3433 Da; class Lactone; moieties serine, lauric acid, 2,3-dihydroxybenzoic acid; SMILES CCCCCCCCCCCC(=O)NC1COC(=O)C(COC(=O)C(COC(=O)C(COC1=O)NC(=O)C1=CC=CC(O)=C1O)NC(=O)C1=CC=CC(O)=C1O)NC(=O)C1=CC=CC(O)=C1O; structure evidence: MS/MS [PMID 29954861, doi:10.1021/ja5019942]